MNXR168019: [50S ribosomal protein L16]-arginine 3-hydroxylase

Reaction: L-arginyl-[ribosomal protein uL16] (MNXM1089889) + 2-oxoglutarate (MNXM1368744) + O2 (MNXM735438) = (3R)-3-hydroxy-L-arginyl-[ribosomal protein uL16] (MNXM1089890) + CO2 (MNXM13) + succinate (MNXM25)
Not balanced or not checked.
Compounds:
- L-arginyl-[ribosomal protein uL16] (MNXM1089889; rheaG:10074)
- 2-oxoglutarate (MNXM1368744; chebi:16810), C5H4O5, charge -2, SMILES O=C([O-])CCC(=O)C(=O)[O-]
- O2 (MNXM735438; chebi:15379), O2, charge 0, SMILES O=O
- (3R)-3-hydroxy-L-arginyl-[ribosomal protein uL16] (MNXM1089890; rheaG:10075)
- CO2 (MNXM13; chebi:16526), CO2, charge 0, SMILES O=C=O
- succinate (MNXM25; chebi:30031), C4H4O4, charge -2, SMILES O=C([O-])CCC(=O)[O-]
EC numbers: 1.14.11.47 ([50S ribosomal protein L16]-arginine 3-hydroxylase)

The same reaction in each source database:
- Rhea 41556: L-arginyl-[ribosomal protein uL16] + 2-oxoglutarate + O2 = (3R)-3-hydroxy-L-arginyl-[ribosomal protein uL16] + succinate + CO2
